4-nitrososulfamethoxazole
Homo sapiens, Comparative Toxicogenomics Database, MeSH C072956

4-nitrososulfamethoxazole results in increased secretion of protein:
- HMGB1, IL1A, IL1B, IL6, TNF (PMID 28444390)
- IFNG, IL13, IL5 (PMID 22331489)

4-nitrososulfamethoxazole results in increased expression of mRNA:
- AKR1B10, NQO1, SRXN1, TXNRD1 (PMID 28444390)

4-nitrososulfamethoxazole binds to protein:
- MPO (PMID 25531135)

Interactions in context:
- [[MPO protein co-treated with Hydrogen Peroxide] results in increased oxidation of Sulfamethoxazole] which results in increased chemical synthesis of 4-nitrososulfamethoxazole (PMID 25531135)

Effects on cell and tissue processes:
- [4-nitrososulfamethoxazole binds to MPO protein] which results in increased antigen processing and presentation of exogenous antigen, in B-Lymphocytes, Cell Line, Transformed (PMID 25531135)
- 4-nitrososulfamethoxazole results in increased antigen processing and presentation of exogenous antigen, in B-Lymphocytes, Cell Line, Transformed (PMID 25531135)
- [4-nitrososulfamethoxazole results in increased antigen processing and presentation of exogenous antigen] which results in increased positive regulation of activated T cell proliferation, in B-Lymphocytes, Cell Line, Transformed (PMID 25531135)
- [4-nitrososulfamethoxazole results in increased antigen processing and presentation of exogenous antigen] which results in increased secretion of IFNG protein, in B-Lymphocytes, Cell Line, Transformed (PMID 25531135)
